norketamine
Equus caballus, Comparative Toxicogenomics Database, MeSH C033419

Interactions in context:
- CYP2B6 protein results in increased chemical synthesis of norketamine (PMID 23142468)
- CYP3A94 protein results in increased chemical synthesis of norketamine (PMID 29614330)
- Medetomidine inhibits the reaction [CYP3A94 protein results in increased chemical synthesis of norketamine] (PMID 29614330)
- CYP3A95 protein results in increased chemical synthesis of norketamine (PMID 29614330)
- CYP3A97 protein results in increased chemical synthesis of norketamine (PMID 29614330)
- Medetomidine inhibits the reaction [CYP3A97 protein results in increased chemical synthesis of norketamine] (PMID 29614330)

Effects on cell and tissue processes:
- [Diazepam results in decreased xenobiotic metabolic process] which results in decreased chemical synthesis of norketamine, in Microsomes, Liver (PMID 29614330)
